DIRAS3 (DIRAS family, GTP-binding RAS-like 3)
Signalling relations curated in SPIKE. Organism: Homo sapiens.

Upstream: E2F1 inhibits (-) DIRAS3 by transcription regulation. Generated from Curie catalysis cre937 and reaction (re937) [Calzone 2008, PMID 18319725]
Upstream: E2F4 inhibits (-) DIRAS3 by transcription regulation. Generated from Curie catalysis cre1113 and reaction () [Calzone 2008, PMID 18319725]